Organism: Homo sapiens

Subunits
Melatonin receptor type 1A (MTNR1A, UniProt P48039). High affinity receptor for melatonin. Likely to mediates the reproductive and circadian actions of melatonin. The activity of this receptor is mediated by pertussis toxin sensitive G proteins that inhibit adenylate cyclase activity
Melatonin receptor type 1B (MTNR1B, UniProt P49286). High affinity receptor for melatonin. Likely to mediates the reproductive and circadian actions of melatonin. The activity of this receptor is mediated by pertussis toxin sensitive G proteins that inhibit adenylate cyclase activity

Enzyme or complex: MTNR1A-MTNR1B complex